Organism: Homo sapiens
Source: UniProt tissue, tissue

Members (4):
1. CDK6, GSDMC, GSDMD, MAPK8IP1

Category: Differentiating cells